Pathway figure: Proposed mechanisms of PARP1 activation in response to growth-inhibitory molecules
Paper: Poly(ADP-ribose) polymerase 1 is a novel target to promote axonal regeneration. Camille Brochier, et al. Proc Natl Acad Sci U S A. 2015 Dec 8;112(49):15220-15225. PMC4679058, F6

Caption: Proposed mechanisms of PARP1 activation in response to growth-inhibitory molecules. In response to the myelin-derived molecules MAG and Nogo-A, PARP1 is activated downstream of RhoA/ROCK, whereas astrocyte-produced CSPGs activate PARP1 through an alternate pathway. Activated PARP1 results in PAR production, NAD+ depletion, and axon growth inhibition. Consistently, pharmacological inhibition or genetic loss of PARP1 can restore axon growth.
